MNXR156854: Exchange of IleGlnGlu

Reaction: Isolecyl-Glutaminyl-Glutamate (MNXM744757) [side 1] = Isolecyl-Glutaminyl-Glutamate (MNXM744757) [side 2]
Mass and charge balanced. Transport between compartments.

The same reaction in each source database:
- BiGG EX_ileglnglu_e (Exchange of IleGlnGlu): Isolecyl-Glutaminyl-Glutamate [model boundary] = Isolecyl-Glutaminyl-Glutamate [extracellular]
